MNXR134778: reaction in the MetaNetX namespace

Reaction: chloroacetate = Chloroacetyl chloride + chloride + H2O
Not balanced or not checked.

The same reaction in each source database:
- ModelSEED rxn04899: H2O + Cl- + Chloroacetyl chloride = H+ + Chloroacetic acid
